ZEB1: innate immunity interactions
Curated in InnateDB. Organism: Homo sapiens.

- ZEB1 interacts with CDH1 (physical association; CDH1 dna). electrophoretic mobility supershift assay, epithelial cell, connective tissue, PMID 10949939; cross-linking study, PMID 15674322
- ZEB1 interacts with CEBPD (physical association; ZEB1 dna). chromatin immunoprecipitation assay, keratinocyte, breast, PMID 21072181